Reaction: NADH + 3-methylcyclohexanone + H(+) = 3-Methylcyclohexanol + NAD(+)
Mass and charge balanced.
Compounds:
- NADH (MNXM10; chebi:57945), C21H27N7O14P2, charge -2, SMILES NC(=O)C1=CN([C@@H]2O[C@H](COP(=O)([O-])OP(=O)([O-])OC[C@H]3O[C@@H](N4C=NC5=C4N=CN=C5N)[C@H](O)[C@@H]3O)[C@@H](O)[C@H]2O)C=CC1
- 3-methylcyclohexanone (MNXM115351; chebi:195391), C7H12O, charge 0, SMILES CC1CCCC(=O)C1
- H(+) (MNXM1; mnx:PROTON), H, charge 1, SMILES [H+]
- 3-Methylcyclohexanol (MNXM36623; chebi:195740), C7H14O, charge 0, SMILES CC1CCCC(O)C1
- NAD(+) (MNXM8; chebi:57540), C21H26N7O14P2, charge -1, SMILES NC(=O)C1=CC=C[N+]([C@@H]2O[C@H](COP(=O)([O-])OP(=O)([O-])OC[C@H]3O[C@@H](N4C=NC5=C4N=CN=C5N)[C@H](O)[C@@H]3O)[C@@H](O)[C@H]2O)=C1

The same reaction in each source database:
- SABIO-RK: NADH + H+ + 3-Methylcyclohexanone = NAD+ + 3-Methylcyclohexanol

Names: alcohol dehydrogenase
EC numbers: 1.1.1; 1.1.1.1 (alcohol dehydrogenase)
Source identifiers: SABIO-RK 8125
MetaNetX MNXR133703
